glycine biosynthesis I

Organism: Mus musculus
Source: MouseCyc (gene list; steps from MetaCyc)

Identifier: GLYSYN-PWY
Pathway class: Glycine Biosynthesis
Part of: superpathway of L-serine and glycine biosynthesis I
Linked pathways: L-serine -> L-serine biosynthesis I
Expected taxonomic range: Bacteria; Eukaryota
References: PMID 9398220

Summary (from the reference record of this pathway):
General Background

Saccharomyces cerevisiae can biosynthesize glycine via three different pathways.

When the cells are grown with glucose as the carbon source, two alternative pathways operate. In one pathway L-threonine aldolase, encoded by GLY1, produces glycine from L-threonine (which is produced from the glycolytic intermediate oxaloacetate) (see glycine biosynthesis IV). In the other pathway glycine is formed from L-serine (a product of 3-phospho-D-glycerate, another glycolytic intermediate) via two serine hydroxymethyltransferases - a cytosolic enzyme (SHMT2) and a mitochondrial enzyme (SHMT1) (see glycine biosynthesis I). The two isoforms are reported to work in opposite directions, depending on the culture conditions [PMID 9398220].

When the cells are grown with a non-fermentable carbon source, such as ethanol and acetate, glycine is produced from glyoxylate, a product of the glyoxylate cycle, by the enzyme alanine--glyoxylate aminotransferase 1 (see glycine biosynthesis III).

About This Pathway

This single reaction pathway, catalyzed by serine hydroxymethyltransferase, is the major pathway for biosynthesis of glycine in Escherichia coli K-12, and the main source for one carbon units, which are stored in the form of 5,10-methylenetetrahydropteroyl mono-L-glutamate.

In Saccharomyces cerevisiae, mitochondrial and cytoplasmic serine hydroxymethyltransferase (SHMT) isozymes are encoded by distinct nuclear genes (SHM1 and SHM2). As in Escherichia coli, SHMT is the major provider of not only glycine, but also of one-carbon units [PMID 9398220].

When yeast was grown on L-serine as the primary one-carbon source, the cytoplasmic isozyme was the main provider of glycine and one-carbon groups for purine synthesis. When grown on glycine, the mitochondrial SHMT was the predominant isozyme catalyzing the synthesis of serine from glycine and one-carbon units. However, when both serine and glycine were present, the mitochondrial SHMT made a significant contribution of one-carbon units, but not glycine, for purine synthesis [PMID 9398220].

Reactions in order:
1. L-serine + a tetrahydrofolate <=> glycine + a 5,10-methylenetetrahydrofolate + H2O (EC 2.1.2.1; GLYOHMETRANS-RXN)

Genes (2): Shmt2, Shmt1
